A KEGG ortholog group

Reactions catalysed
- L-Arogenate <=> L-Phenylalanine + H2O + CO2 (R00691)
- Prephenate <=> Phenylpyruvate + H2O + CO2 (R01373)

Pathways
- Phenylalanine, tyrosine and tryptophan biosynthesis (map00400)
- Metabolic pathways (map01100)
- Biosynthesis of secondary metabolites (map01110)
- Biosynthesis of amino acids (map01230)

Modules
- Phenylalanine biosynthesis, chorismate => phenylpyruvate => phenylalanine (M00024)

Functional classification
- Enzymes > 4. Lyases > 4.2  Carbon-oxygen lyases > 4.2.1  Hydro-lyases > 4.2.1.51  this ortholog

Name of this ortholog: prephenate dehydratase
KEGG ortholog K04518
Symbol: pheA2
EC: 4.2.1.51

Genes in model organisms
- Saccharomyces cerevisiae (budding yeast): PHA2
- Bacillus subtilis subsp. subtilis 168: pheA
- Schizosaccharomyces pombe (fission yeast): pha2
- Mycobacterium tuberculosis H37Rv: pheA
- Synechocystis sp. PCC 6803: pheA

Cross-references
- COG: COG0077
- GO: 0004664

References
- Ma Y et al. Six new amino acid-auxotrophic markers for targeted gene integration and disruption in fission yeast. Curr Genet 52:97-105 (2007) doi:10.1007/s00294-007-0142-1
